Reaction: ATP + 1-phosphatidyl-1D-myo-inositol 3,5-bisphosphate(5-) = ADP + 1-phosphatidyl-1D-myo-inositol 3,4,5-trisphosphate(7-)
Not balanced or not checked.
Compounds:
- ATP (MNXM3; chebi:30616), C10H12N5O13P3, charge -4, SMILES NC1=NC=NC2=C1N=CN2[C@@H]1O[C@H](COP(=O)([O-])OP(=O)([O-])OP(=O)([O-])[O-])[C@@H](O)[C@H]1O
- 1-phosphatidyl-1D-myo-inositol 3,5-bisphosphate(5-) (MNXM731565; biggM:pail35p_cho)
- ADP (MNXM40333; chebi:456216), C10H12N5O10P2, charge -3, SMILES NC1=NC=NC2=C1N=CN2[C@@H]1O[C@H](COP(=O)([O-])OP(=O)([O-])[O-])[C@@H](O)[C@H]1O
- 1-phosphatidyl-1D-myo-inositol 3,4,5-trisphosphate(7-) (MNXM726371; biggM:pail345p_cho)

The same reaction in each source database:
- BiGG: ADP C10H12N5O10P2 + H+ + 1-phosphatidyl-1D-myo-inositol 3,4,5-trisphosphate(7-) = ATP C10H12N5O13P3 + 1-phosphatidyl-1D-myo-inositol 3,5-bisphosphate(5-)
- BiGG: H+ + ADP C10H12N5O10P2 + 1-phosphatidyl-1D-myo-inositol 3,4,5-trisphosphate(7-) = ATP C10H12N5O13P3 + 1-phosphatidyl-1D-myo-inositol 3,5-bisphosphate(5-)

Names: RE1957

Source identifiers: BiGG RE1957G, BiGG RE1957R
MetaNetX MNXR103589
